Category: ATG8
Organism: Homo sapiens
Source: UniProt family, family

Members (8):
- GABARAP, GABARAPL1, GABARAPL2, GABARAPL3, MAP1LC3A, MAP1LC3B, MAP1LC3B2, MAP1LC3C